Curated chemical-gene interactions, Comparative Toxicogenomics Database
Organism: Homo sapiens

The compound results in decreased activity of protein:
- CYP24A1, CYP3A4 (PMID 15328084)

Compound: pramiconazole (MeSH C482452)
